Dok3 (MGI:MGI:1351490)
GO-CAM causal activity model. Organism: Mus musculus.

Annotated activities:
- Dok3 acts causally upstream of or within Ras protein signal transduction [PMID 10567556]
- Dok3 has protein binding; input Abl1 [PMID 10567556]
Other statements:
- Dok3 (located in cytoplasm) [PMID 10567556]